Organism: Homo sapiens
Source: TCDB, family

Members (2):
1. REEP1, REEP6

Category: Curvature-stabilizing Protein YOP1 (YOP1)